# LexA - Clostridia-1

Organism: Clostridia-1
Source: RegPrecise 3
Regulator type: Transcription factor
Regulation mode: repressor
Genomes: Clostridium beijerincki NCIMB 8052 (7 genes); Clostridium perfringens ATCC 13124 (5 genes); Clostridium tetani E88 (2 genes); Clostridium acetobutylicum ATCC 824 (4 genes); Clostridium novyi NT (4 genes); Clostridium botulinum A str. ATCC 3502 (2 genes); Clostridium kluyveri DSM 555 (2 genes); Clostridium butyricum 5521 (5 genes)
Most common sites: TAGAACATAAGTTCGA, ATGAACATATGTTTGC, TAGAACACAAGTTTGC, GTGAACATATGTTCTG, ACGAATGTCTGTTCGG, TTGAACATACGTTCTT

Regulated gene orthologs, most conserved first:
- recA (Recombination protein A): 8 of 8 genomes (Cbei_1216, CPF_1927, CTC01289, CAC1815, NT01CX_2123, CBO2405, CKL_1445, CBY_0292)
- lexA (SOS-response repressor and protease LexA (EC 3.4.21.88)): 8 of 8 genomes (Cbei_2561, CPF_1364, CTC01298, CAC1832, NT01CX_2111, CBO1795, CKL_1579, CBY_0192)
- uvrB (Excinuclease ABC subunit B): 4 of 8 genomes (Cbei_4864, CAC0502, NT01CX_1274, CBY_1843)
- uvrA (Excinuclease ABC subunit A): 4 of 8 genomes (Cbei_4863, CAC0503, NT01CX_1275, CBY_1842)
- Cbei_0030 (hypothetical protein): 3 of 8 genomes (Cbei_0030, CPF_2895, CBY_2287)
- PF06114 (Protein of unknown function DUF955): 2 of 8 genomes (Cbei_0879, CPF_1607)

Biological process: SOS response
Effector: DNA damage
Regulator family: LexA
